ModelSEED biochemistry: reactions without an EC number (Primary Database) (part 20 of 108)

21104 reactions.

H2O + NAD + (2R,3R)-3-methylornithinyl-N6-lysine <=> NADH + NH3 + H+ + (2R,3R)-3-methylglutamyl-5-semialdehyde-N6-lysine
  unnamed reaction, rxn39967; dG'0 10.7 +/- 0.5 kcal/mol (eQuilibrator); KEGG R10012
H+ + Methanamine + Corrinoid <=> NH3 + Methylcorrinoid
  methylamine:[Co(I) corrinoid protein] Co-methyltransferase, rxn39968; KEGG R10014
H+ + (CH3)2NH + Corrinoid <=> Methanamine + Methylcorrinoid
  dimethylamine:[Co(I) corrinoid protein] Co-methyltransferase, rxn39969; KEGG R10015
H+ + (CH3)3N + Corrinoid <=> (CH3)2NH + Methylcorrinoid
  trimethylamine:[Co(I) corrinoid protein] Co-methyltransferase, rxn39970; KEGG R10016
H+ + Corrinoid + artilacer <=> (CH3)3N + Methylcorrinoid
  tetramethylammonium:[Co(I) corrinoid protein] Co-methyltransferase, rxn39971; KEGG R10017
3 NADPH + 3 O2 + 2 H+ + Amorpha-4,11-diene => 4 H2O + 3 NADP + artemisinate
  amorpha-4,11-diene,NADPH:oxygen oxidoreductase (12-hydroxylating), rxn39972; KEGG R10026
H+ + N,N-dihydroxy-L-isoleucine => H2O + CO2 + 2-methylbutanal oxime
  unnamed reaction, rxn39973; KEGG R10029; Rhea 30487, 30488, 30489, 30490
2-methylbutanal oxime <=> (Z)-2-methylbutanal oxime
  unnamed reaction, rxn39974; dG'0 0.0 +/- 0.0 kcal/mol (eQuilibrator); KEGG R10030; Rhea 51940, 51941, 51942, 51943
NADPH + O2 + H+ + (Z)-2-methylbutanal oxime => 2 H2O + NADP + (2R)-2-Hydroxy-2-methylbutanenitrile
  unnamed reaction, rxn39975; KEGG R10036
NADPH + O2 + H+ + (Z)-2-methylpropanal-oxime => 2 H2O + NADP + Acetone cyanhydrin
  unnamed reaction, rxn39976; KEGG R10038
(E)-Phenylacetaldoxime <=> (Z)-Phenylacetaldehyde oxime
  unnamed reaction, rxn39977; dG'0 0.0 +/- 0.0 kcal/mol (eQuilibrator); KEGG R10041; Rhea 52160, 52161, 52162, 52163
NADH + O2 + H+ + Benzene => H2O + NAD + Phenol
  phenol hydroxylase, rxn39978; KEGG R10042; MetaCyc RXN-23320
H2O + Nicotinate D-ribonucleoside => H+ + D-Ribose + Niacin
  nicotinate D-ribonucleoside ribohydrolase, rxn39982; KEGG R10046
2 O2 + 2 2-Oxoglutarate + Protein N6,N6-dimethyl-L-lysine <=> 2 CO2 + 2 Succinate + 2 Formaldehyde + Protein lysine
  protein-N6,N6-dimethyl-L-lysine,2-oxoglutarate:oxygen oxidoreductase, rxn39987; KEGG R10056; not balanced as written (MI:C:1/N:1/O:1|CI:-1)
2 UDP-glucose + Delphinidin 3-O-(6-O-malonyl-beta-D-glucoside) => 2 UDP + 2 H+ + Ternatin C5
  UDP-glucose:delphinidin 3-O-(6''-O-malonyl)-beta-D-glucoside 3',5'-O-glucosyltransferase, rxn39988; KEGG R10063
2 NADPH + 2 O2 + 2 H+ + Flavanone => 2 H2O + 2 NADP + 3',5'-Dihydroxyflavanone
  flavanone,NADPH:oxygen oxidoreductase, rxn39989; KEGG R10069
Glutaryl-CoA + Electron-transferring flavoprotein <=> Glutaconyl-1-CoA + Reduced electron-transferring flavoprotein
  glutaryl-CoA:electron-transfer flavoprotein 2,3-oxidoreductase, rxn39990; KEGG R10074; not balanced as written (CPDFORMERROR)
NADPH + O2 + H+ + Abietol => H2O + NADP + Abieta-7,13-dien-18,18-diol
  unnamed reaction, rxn39992; KEGG R10077
Abieta-7,13-dien-18,18-diol <=> H2O + Abietal
  unnamed reaction, rxn39993; KEGG R10078; Rhea 32195, 32196, 32197, 32198
O2 + 2-Oxoglutarate + L-Arginine => CO2 + Succinate + L-Hydroxyarginine
  L-arginine,2-oxoglutarate:oxygen oxidoreductase (5-hydroxylating), rxn39994; KEGG R10081
L-Hydroxyarginine => H2O + H+ + 1-Pyrroline-5-carboxylate + Guanidine
  unnamed reaction, rxn39995; KEGG R10082
O2 + beta-Carotene + AH2 <=> H2O + A + beta-carotene 15,15' epoxide
  unnamed reaction, rxn39996; KEGG R10083; not balanced as written (MI:H:2/N:1/R:1)
A + 15,15'-dihydroxy-beta-carotene <=> 2 Retinal + AH2
  unnamed reaction, rxn39997; KEGG R10085; not balanced as written (MI:H:-2/N:-1/R:-1)
H2O + L-Glutamate + 2 Oxidizedferredoxin <=> NH3 + 2-Oxoglutarate + 2 H+ + 2 Reducedferredoxin
  L-glutamate:ferredoxin oxidoreductase (deaminating), rxn39998; KEGG R10086; not balanced as written (CI:-2)
3,5-Dichloro-2,5-dihydro-2-oxofuran-5-acetate <=> H+ + Cl- + cis-2-Chlorodienelactone
  unnamed reaction, rxn40001; KEGG R10097
3 NADH + 4 O2 + 2 L-Arginine + H+ => 4 H2O + 3 NAD + 2 Citrulline + 2 NO
  L-arginine,NADH:oxygen oxidoreductase (nitric-oxide-forming), rxn40007; KEGG R10106; Rhea 33943, 33944, 33945, 33946
NADH + O2 + L-Arginine + H+ => H2O + NAD + N-(omega)-Hydroxyarginine
  unnamed reaction, rxn40008; KEGG R10107
NADH + 2 O2 + 2 N-(omega)-Hydroxyarginine => 2 H2O + NAD + H+ + 2 Citrulline + 2 NO
  unnamed reaction, rxn40009; KEGG R10108
O2 + 5-Nitrosalicylate => H+ + 4-Nitro-6-oxohepta-2,4-dienedioate
  5-nitrosalicylate:oxygen 1,2-oxidoreductase (decyclizing), rxn40010; KEGG R10110; Rhea 34231, 34232, 34233, 34234
H+ + 4-Nitro-6-oxohepta-2,4-dienedioate <=> Nitrite + 2-oxo-3-(5-oxofuran-2-ylidene)propanoate
  unnamed reaction, rxn40011; KEGG R10111; Rhea 34235, 34236, 34237, 34238
Malonyl-acyl-carrierprotein- + Malonyl-CoA methyl ester <=> CO2 + ACP + 3-Ketoglutaryl-[acp] methyl ester
  malonyl-[acyl-carrier protein]-methyl-ester:malonyl-[acyl-carrier protein] C-acyltransferase, rxn40014; KEGG R10115; not balanced as written (MI:C:-21/H:-31/N:-7/O:-16/P:-3/R:1|CI:4)
NADPH + H+ + 3-Ketoglutaryl-[acp] methyl ester <=> NADP + 3-Hydroxyglutaryl-[acp] methyl ester
  3-hydroxyglutaryl-[acp]-methyl-ester:NADP+ oxidoreductase, rxn40015; KEGG R10116
3-Hydroxyglutaryl-[acp] methyl ester <=> H2O + Enoylglutaryl-[acp] methyl ester
  3-hydroxyglutaryl-[acp]-methyl-ester hydro-lyase, rxn40016; KEGG R10117
NADPH + H+ + Enoylglutaryl-[acp] methyl ester <=> NADP + Glutaryl-[acp] methyl ester
  glutaryl-[acp]-methyl-ester:NADP+ oxidoreductase, rxn40017; KEGG R10118
Malonyl-acyl-carrierprotein- + Glutaryl-[acp] methyl ester <=> CO2 + ACP + 3-Ketopimeloyl-[acp] methyl ester
  glutaryl-[acp]-methyl-ester:malonyl-[acyl-carrier protein] C-acyltransferase (decarboxylating), rxn40018; KEGG R10119
NADPH + H+ + 3-Ketopimeloyl-[acp] methyl ester <=> NADP + 3-Hydroxypimeloyl-[acp] methyl ester
  3-hydroxypimeloyl-[acp]-methyl-ester:NADP+ oxidoreductase, rxn40019; KEGG R10120
3-Hydroxypimeloyl-[acp] methyl ester <=> H2O + Enoylpimeloyl-[acp] methyl ester
  3-hydroxypimeloyl-[acp]-methyl-ester hydro-lyase, rxn40020; KEGG R10121
NADPH + H+ + Enoylpimeloyl-[acp] methyl ester <=> NADP + Pimelyl-[acyl-carrier protein] methyl ester
  pimelyl-[acyl-carrier protein]-methyl-ester:NADP+ oxidoreductase, rxn40021; KEGG R10122
NADP + 3,3'-bipyridine-2,2',5,5',6,6'-hexol => NADPH + Blue pigment
  3,3'-bipyridine-2,2',5,5',6,6'-hexol:NADP+ 11-oxidoreductase, rxn40026; KEGG R10132; Rhea 34027, 34028, 34029, 34030
UDPglucuronate + (Gal)2(GlcA)2(GlcNAc)2(Xyl)1(Ser)1 <=> UDP + (Gal)2(GlcA)3(GlcNAc)2(Xyl)1(Ser)1
  unnamed reaction, rxn40030; KEGG R10138; not balanced as written (CPDFORMERROR)
UDP-N-acetylglucosamine + (Gal)2(GlcA)3(GlcNAc)2(Xyl)1(Ser)1 <=> UDP + (Gal)2(GlcA)3(GlcNAc)3(Xyl)1(Ser)1
  unnamed reaction, rxn40031; KEGG R10139; not balanced as written (CPDFORMERROR)
O2 + 2-Oxoglutarate + Pentalenolactone E => CO2 + Succinate + Pentalenolactone F
  pentalenolactone-E,2-oxoglutarate:oxygen oxidoreductase, rxn40035; KEGG R10144
2 O2 + 2 2-Oxoglutarate + Pentalenolactone D => H2O + 2 CO2 + 2 Succinate + Pentalenolactone F
  pentalenolactone-D,2-oxoglutarate:oxygen oxidoreductase, rxn40036; KEGG R10145
H2S2O3 + Menaquinol <=> H+ + Sulfite + H2S + mql7
  unnamed reaction, rxn40038; KEGG R10149
2 H+ + Tetrathionate + 2 e- <=> 2 H2S2O3
  unnamed reaction, rxn40039; KEGG R10150; MetaCyc RXN-15839; not balanced as written (MI:R:-2|CI:-2)
5 H2O + 8 Cytochrome c3+ + H2S2O3 <=> 2 Sulfate + 3 H+ + 8 Cytochrome c2+
  unnamed reaction, rxn40040; KEGG R10151
Cytochrome c3+ + Hydroxylamine <=> 2 H+ + Cytochrome c2+ + NO
  hydroxylamine:ferricytochrome-c oxidoreductase, rxn40054; KEGG R10165; not balanced as written (CI:2)
S-Adenosyl-L-methionine + 3-Methyl-1,2-didehydro-2,3-dihydrosqualene <=> S-Adenosyl-homocysteine + H+ + 3,22-Dimethyl-1,2,23,24-tetradehydro-2,3,22,23-tetrahydrosqualene
  S-adenosyl-L-methionine:3-methyl-1,2-didehydro-2,3-dihydrosqualene C-methyltransferase, rxn40056; KEGG R10168; Rhea 34651, 34652, 34653, 34654
2 S-Adenosyl-L-methionine + Supraene => 2 S-Adenosyl-homocysteine + 2 H+ + 3,22-Dimethyl-1,2,23,24-tetradehydro-2,3,22,23-tetrahydrosqualene
  S-adenosyl-L-methionine:squalene C-methyltransferase, rxn40057; KEGG R10169; Rhea 34643, 34644, 34645, 34646
NAD + (S)-2-Hydroxyacid <=> NADH + 2 H+ + 2-Oxo acid
  (2S)-2-hydroxycarboxylate:NAD+ oxidoreductase, rxn40066; KEGG R10189
S-Adenosyl-L-methionine + showacene <=> S-Adenosyl-homocysteine + H+ + 3,20-Dimethyl-1,2,21,22-tetradehydro-2,3,20,21-tetrahydrobotryococcene
  unnamed reaction, rxn40073; KEGG R10196
S-Adenosyl-homocysteine + H+ + 20-Methyl-21,22-didehydro-20,21-dihydrobotryococcene => S-Adenosyl-L-methionine + C30 Botryococcene
  unnamed reaction, rxn40074; KEGG R10197
S-Adenosyl-L-methionine + 20-Methyl-21,22-didehydro-20,21-dihydrobotryococcene <=> S-Adenosyl-homocysteine + H+ + 3,20-Dimethyl-1,2,21,22-tetradehydro-2,3,20,21-tetrahydrobotryococcene
  unnamed reaction, rxn40075; KEGG R10198
2 S-Adenosyl-L-methionine + C30 Botryococcene => 2 S-Adenosyl-homocysteine + 2 H+ + 3,20-Dimethyl-1,2,21,22-tetradehydro-2,3,20,21-tetrahydrobotryococcene
  S-adenosyl-L-methionine:botryococcene C-methyltransferase, rxn40076; KEGG R10199
2 O2 + 2 FMNH2 + Dimethyl sulfone => 2 H2O + 2 FMN + Formaldehyde + H+ + methanesulfonate
  unnamed reaction, rxn40080; KEGG R10203
tRNA guanine + 7-Aminomethyl-7-carbaguanine <=> Guanine + tRNA 7-aminomethyl-7-carbaguanine
  tRNA-guanosine34:7-aminomethyl-7-carbaguanine tRNA-D-ribosyltransferase, rxn40082; KEGG R10209
H2O + S-(5-Hydroxy-2-furoyl)-CoA => 2-oxoglutaryl-CoA
  unnamed reaction, rxn40083; KEGG R10211; MetaCyc RXN-15042
Acetyl-CoA + H+ + tetrahydrosarcinapterin <=> CoA + CO + 5-Methyl-H4SPT
  acetyl-CoA decarbonylase / synthase (ACDS), rxn40084; KEGG R10219
4-Coumaroyl-CoA + Anthocyanidin 3-O-beta-D-glucoside <=> CoA + Anthocyanidin 3-O-[6-O-(4-hydroxycinnamoyl)-beta-D-glucoside]
  4-hydroxycinnamoyl-CoA:anthocyanin-3-O-glucoside 6''-O-acyltransferase, rxn40095; KEGG R10237
CoA + CO + 5-Methyltetrahydrofolate => Acetyl-CoA + H+ + Tetrahydrofolate
  unnamed reaction, rxn40099; KEGG R10243
Phosphate + Purine deoxyribonucleoside <=> Purine + deoxyribose-1-phosphate
  purine-deoxynucleoside:phosphate ribosyltransferase, rxn40100; dG'0 1.2 +/- 0.7 kcal/mol (eQuilibrator); KEGG R10244
S-Adenosyl-L-methionine + L-Tyrosine + AH2 <=> L-Methionine + p-Cresol + 5'-Deoxyadenosine + A + Iminoglycine
  L-tyrosine 4-methylphenol-lyase (2-iminoacetate-forming), rxn40101; KEGG R10246; not balanced as written (MI:H:1/N:1/R:1|CI:-1)
1-deoxy-D-xylulose5-phosphate + Iminoglycine + C15814 <=> 2 H2O + C15810 + 2-[(2R,5Z)-2-Carboxy-4-methylthiazol-5(2H)-ylidene]ethyl phosphate
  1-deoxy-D-xylulose 5-phosphate:thiol sulfurtransferase, rxn40102; KEGG R10247; not balanced as written (CPDFORMERROR)
NADPH + coumaryl acetate => NADP + Acetate + Chavicol
  chavicol:NADP+ oxidoreductase, rxn40103; dG'0 -22.1 +/- 0.6 kcal/mol (eQuilibrator); KEGG R10249
Acetyl-CoA + p-Coumaryl alcohol <=> CoA + coumaryl acetate
  unnamed reaction, rxn40104; dG'0 0.1 +/- 0.6 kcal/mol (eQuilibrator); KEGG R10254; MetaCyc RXN-12954; also called coumaryl alcohol acetyltransferase
NADPH + O2 + Quercetin => H2O + NADP + Myricetin
  quercetin,NADPH:oxygen oxidoreductase, rxn40107; KEGG R10258
NADPH + O2 + H+ + Luteolin => H2O + NADP + Tricetin
  luteolin,NADPH:oxygen oxidoreductase, rxn40109; KEGG R10260
UDP-glucose + Anthocyanidin 3-O-beta-D-glucoside <=> UDP + H+ + Anthocyanidin-3,5-diglucoside
  UDP-alpha-D-glucose:anthocyanidin-3-O-beta-D-glucoside 5-O-glucosyltransferase, rxn40111; KEGG R10262
UDP-glucose + Anthocyanidin 3-O-beta-D-glucoside <=> UDP + H+ + Anthocyanidin 3-O-sophoroside
  UDP-alpha-D-glucose:anthocyanidin-3-O-glucoside 2''-O-glucosyltransferase, rxn40112; KEGG R10263
UDP-xylose + Pelargonidin 3-glucoside <=> UDP + H+ + Pelargonidin 3-O-beta-D-sambubioside
  UDP-alpha-D-xylose:pelargonidin-3-O-beta-D-glucoside 2'''-O-xylosyltransferase, rxn40130; dG'0 -2.3 +/- 0.5 kcal/mol (eQuilibrator); KEGG R10290
UDP-xylose + Cyanidin 3-O-glucoside <=> UDP + H+ + Cyanidin 3-O-beta-D-sambubioside
  UDP-alpha-D-xylose:cyanidin-3-O-beta-D-glucoside 2'''-O-xylosyltransferase, rxn40131; dG'0 -2.3 +/- 0.5 kcal/mol (eQuilibrator); KEGG R10291
UDP-xylose + Mirtillin <=> UDP + H+ + Delphinidin 3-O-beta-D-sambubioside
  UDP-alpha-D-xylose:delphinidin-3-O-beta-D-glucoside 2'''-O-xylosyltransferase, rxn40132; dG'0 -2.3 +/- 0.5 kcal/mol (eQuilibrator); KEGG R10292
UDP-glucose + Pelargonidin 3-O-beta-D-sambubioside => UDP + H+ + Pelargonidin 5-O-beta-D-glucoside 3-O-beta-D-sambubioside
  UDP-alpha-D-glucose:pelargonidin-3-O-beta-D-sambubioside 5-O-glucosyltransferase, rxn40133; dG'0 -18.3 +/- 0.5 kcal/mol (eQuilibrator); KEGG R10293
UDP-glucose + Cyanidin 3-O-beta-D-sambubioside => UDP + H+ + Cyanidin 5-O-beta-D-glucoside 3-O-beta-D-sambubioside
  UDP-alpha-D-glucose:cyanidin-3-O-beta-D-sambubioside 5-O-glucosyltransferase, rxn40134; dG'0 -18.3 +/- 0.5 kcal/mol (eQuilibrator); KEGG R10294
UDP-glucose + Delphinidin 3-O-beta-D-sambubioside => UDP + H+ + Delphinidin 5-O-beta-D-glucoside 3-O-beta-D-sambubioside
  UDP-alpha-D-glucose:delphinidin-3-O-beta-D-sambubioside 5-O-glucosyltransferase, rxn40135; dG'0 -18.2 +/- 0.5 kcal/mol (eQuilibrator); KEGG R10295
Pelargonidin 3-glucoside + 1-O-Vanilloyl-beta-D-glucose => H+ + Vanillate + Pelargonidin 3,7-di-O-beta-D-glucoside
  1-O-vanilloyl-beta-D-glucose:pelargonidin-3-O-beta-D-glucoside 7-O-beta-D-glucosyltransferase, rxn40136; dG'0 -20.8 +/- 0.6 kcal/mol (eQuilibrator); KEGG R10296; MetaCyc RXN-14440
Mirtillin + 1-O-Vanilloyl-beta-D-glucose <=> H+ + Vanillate + Delphinidin 3,7-di-O-beta-D-glucoside
  1-O-vanilloyl-beta-D-glucose:delphinidin-3-O-beta-D-glucoside 7-O-beta-D-glucosyltransferase, rxn40137; KEGG R10297; MetaCyc RXN-14442; also called delphinidin 3-O-glucoside 7-O-glucosyltransferase (vanilloyl-glucose)
1-O-Sinapoyl-beta-D-glucose + Pelargonidin 3-glucoside => H+ + Sinapate + Pelargonin
  1-O-sinapoyl-beta-D-glucose:pelargonidin-3-O-beta-D-glucoside 5-O-beta-D-glucosyltransferase, rxn40138; KEGG R10298
1-O-Sinapoyl-beta-D-glucose + Mirtillin => H+ + Sinapate + Delphin
  1-O-sinapoyl-beta-D-glucose:delphinidin-3-O-beta-D-glucoside 5-O-beta-D-glucosyltransferase, rxn40139; KEGG R10299
H2O + NAD + S-(Hydroxymethyl)mycothiol <=> NADH + Formate + 2 H+ + Mycothiol
  S-(hydroxymethyl)mycothiol:NAD+ oxidoreductase, rxn40140; dG'0 -7.1 +/- 0.7 kcal/mol (eQuilibrator); KEGG R10301
dTDP-4-acetamido-4,6-dideoxy-D-galactose + N-Acetyl-beta-D-mannosaminuronosyl-(1->4)-N-acetyl-alpha-D-glucosaminyl-diphospho-ditrans,octacis-undecaprenol <=> H+ + dTDP + 4-Acetamido-4,6-dideoxy-alpha-D-galactosyl-(1->4)-N-acetyl-beta-D-mannosaminuronosyl-(1->4)-N-acetyl-alpha-D-glucosaminyl-diphospho-ditrans,octacis-undecaprenol
  dTDP-4-acetamido-4,6-dideoxy-alpha-D-galactose:lipid II 4-acetamido-4,6-dideoxy-D-galactosyltransferase, rxn40141; dG'0 -4.0 +/- 0.7 kcal/mol (eQuilibrator); KEGG R10303
3 S-Adenosyl-L-methionine + 2-(3-Carboxy-3-aminopropyl)-L-histidine <=> 3 S-Adenosyl-homocysteine + 3 H+ + Diphthine
  S-adenosyl-L-methionine:2-(3-carboxy-3-aminopropyl)-L-histidine-[translation elongation factor 2] methyltransferase, rxn40143; KEGG R10306; not balanced as written (MI:+:-1/C:1/N:1/O:1|CI:-1)
S-Adenosyl-L-methionine + dihydrosterigmatocystin <=> S-Adenosyl-homocysteine + H+ + Dihydromethylsterigmatocystin
  S-adenosyl-L-methionine:dihydrosterigmatocystin 8-O-methyltransferase, rxn40144; KEGG R10307; Rhea 35767, 35768, 35769, 35770
NAD + (1'S,5'R)-5'-Hydroxyaverantin <=> NADH + H+ + 5'-ketoaverantin
  (1'S,5'R)-hydroxyaverantin:NAD+ oxidoreductase, rxn40145; dG'0 6.4 +/- 0.3 kcal/mol (eQuilibrator); KEGG R10311
NADPH + O2 + H+ + 30-Hydroxy-11-oxo-beta-amyrin => 2 H2O + NADP + Glycyrrhetaldehyde
  30-hydroxy-11-oxo-beta-amyrin,NADPH:oxygen oxidoreductase (30-hydroxylating), rxn40148; KEGG R10314
NADPH + O2 + Glycyrrhetaldehyde => H2O + NADP + Enoxolone
  glycyrrhetaldehyde,NADPH:oxygen oxidoreductase (30-hydroxylating), rxn40149; KEGG R10315
3 NADPH + 3 O2 + 2 H+ + 11-Oxo-beta-amyrin => 4 H2O + 3 NADP + Enoxolone
  11-oxo-beta-amyrin,NADPH:oxygen oxidoreductase (30-hydroxylating), rxn40150; KEGG R10316
NADPH + O2 + H+ + (1'S)-averantin => H2O + NADP + (1'S,5'R)-5'-Hydroxyaverantin
  (1'S)-averantin,NADPH:O2 oxidoreductase (5'-hydroxylating), rxn40151; KEGG R10318
2 NADPH + 2 O2 + 2 H+ + Dihydromethylsterigmatocystin => H2O + 2 NADP + CO2 + Methanol + Aflatoxin B2
  8-O-methyldihydrosterigmatocystin,NADPH:O2 oxidoreductase (aflatoxin-B forming), rxn40152; KEGG R10320
8 NADPH + 8 H+ + 2,3-Bis-O-(geranylgeranyl)glycerol 1-phosphate => 8 NADP + 2,3-Bis-(O-phytanyl)-sn-glycerol 1-phosphate
  2,3-bis-(O-phytany)l-sn-glycerol 1-phosphate:NADP+ oxidoreductase, rxn40158; KEGG R10326; Rhea 36035, 36036, 36037, 36038
O2 + Cyclo[(Z)-alpha,beta-didehydrophenylalanyl-L-leucyl] <=> H2O2 + H+ + Albonoursin
  cyclo[(Z)-alpha,beta-didehydrophenylalanyl-L-leucyl]:oxygen oxidoreductase, rxn40160; KEGG R10328; Rhea 35539, 35540, 35541, 35542
NAD + H4MPT <=> NADH + H+ + 7,8-Dihydromethanopterin
  5,6,7,8-tetrahydromethanopterin 5,6-oxidoreductase, rxn40164; KEGG R10332; Rhea 35823, 35824, 35825, 35826
Geranylgeranyl diphosphate + Indoleglycerol phosphate => PPi + Glyceraldehyde3-phosphate + 3-Geranylgeranylindole
  unnamed reaction, rxn40172; KEGG R10349; MetaCyc RXN-15494
NADPH + O2 + H+ + 3-Geranylgeranylindole => H2O + NADP + 10,11-Epoxy-3-geranylgeranylindole
  3-geranylgeranylindole,NADPH:oxygen oxidoreductase (10,11-epoxidizing), rxn40173; KEGG R10350; MetaCyc RXN-15495
NADPH + O2 + H+ + Emindole SB => H2O + NADP + 14,15-Epoxyemindole SB
  emindole-SB,NADPH:oxygen oxidoreductase (14,15-epoxidizing), rxn40174; KEGG R10351; MetaCyc RXN-15496
10,11-Epoxy-3-geranylgeranylindole => Emindole SB
  unnamed reaction, rxn40175; KEGG R10352; MetaCyc RXN-15497
14,15-Epoxyemindole SB <=> Paspaline
  unnamed reaction, rxn40176; KEGG R10353; MetaCyc RXN-15498
NADPH + O2 + Paspaline B => H2O + NADP + Formate + 12-Demethyl-11,12-dehydropaspaline
  paspaline-B,NADPH:oxygen oxidoreductase, rxn40177; KEGG R10356
NADPH + O2 + H+ + 12-Demethyl-11,12-dehydropaspaline => H2O + NADP + beta-PC-M6
  unnamed reaction, rxn40178; KEGG R10357
NADPH + O2 + H+ + beta-PC-M6 => 2 H2O + NADP + 13-Desoxypaxilline
  unnamed reaction, rxn40179; KEGG R10358
NADPH + O2 + H+ + 13-Desoxypaxilline => H2O + NADP + Paxilline
  13-desoxypaxilline,NADPH:oxygen oxidoreductase, rxn40180; KEGG R10359
2 DMAPP + Paxilline => 2 PPi + 21,22-Diprenylpaxilline
  unnamed reaction, rxn40181; KEGG R10360; MetaCyc RXN-15502
NADPH + O2 + H+ + 13-Desoxypaxilline => 2 H2O + NADP + Paspalicine
  unnamed reaction, rxn40182; KEGG R10361
NADPH + O2 + H+ + Paspalicine => H2O + NADP + Paspalinine
  unnamed reaction, rxn40183; KEGG R10362
NADPH + O2 + H+ + 13-Desoxyterpendole I => H2O + NADP + Terpendole I
  13-desoxyterpendole I,NADPH:oxygen oxidoreductase, rxn40185; KEGG R10366
3 NADPH + 3 O2 + 3 H+ + 20,21-Diprenylterpendole I => 4 H2O + 3 NADP + Lolitriol
  unnamed reaction, rxn40186; KEGG R10367
NADPH + O2 + H+ + Lolitrem E => 2 H2O + NADP + Lolitrem B
  unnamed reaction, rxn40187; KEGG R10368
2 DMAPP + Terpendole I => 2 PPi + 20,21-Diprenylterpendole I
  unnamed reaction, rxn40188; KEGG R10369
DMAPP + Lolitriol <=> PPi + Lolitrem E
  dimethylallyl-diphosphate:lolitriol dimethylallyl-O-transferase, rxn40189; KEGG R10370
2 NADPH + 2 O2 + 2 H+ + Paspaline => 3 H2O + 2 NADP + Paspaline B
  paspaline,NADPH:oxygen oxidoreductase, rxn40190; KEGG R10371
Paspaline B => Terpendole G
  unnamed reaction, rxn40191; KEGG R10372; not balanced as written (MI:O:1)
NADPH + O2 + H+ + Paspaline => H2O + NADP + Terpendole E
  paspaline,NADPH:oxygen oxidoreductase, rxn40192; KEGG R10373
4 NADPH + 4 O2 + 3 H+ + Terpendole E => 5 H2O + 4 NADP + Formate + 13-Desoxyterpendole I
  unnamed reaction, rxn40193; KEGG R10376
3 NADPH + 3 O2 + 3 H+ + 12-Demethyl-11,12-dehydropaspaline => 3 H2O + 3 NADP + Terpendole I
  unnamed reaction, rxn40194; KEGG R10379
DMAPP + Terpendole I <=> PPi + Terpendole J
  dimethylallyl-diphosphate:terpendole-I dimethylallyl-O-transferase, rxn40195; KEGG R10380
NADPH + O2 + H+ + Terpendole J => 2 H2O + NADP + Terpendole C
  unnamed reaction, rxn40196; KEGG R10381
Terpendole C <=> 2 H+ + Terpendole K
  unnamed reaction, rxn40197; KEGG R10382; not balanced as written (CI:2)
2 DMAPP + Terpendole C => 2 PPi + 20,21-Diprenylterpendole C
  unnamed reaction, rxn40198; KEGG R10383
2 DMAPP + Terpendole J => 2 PPi + 20,21-Diprenylterpendole J
  unnamed reaction, rxn40199; KEGG R10384
Methylcorrinoid + tetrahydrosarcinapterin <=> H+ + Corrinoid + 5-Methyl-H4SPT
  5-methyltetrahydrosarcinapterin:corrinoid/iron-sulfur protein methyltransferase, rxn40200; KEGG R10385
H2O + O2 + Nitroalkane <=> H2O2 + Nitrite + RCHO
  nitroalkane:oxygen oxidoreductase, rxn40201; KEGG R10388; not balanced as written (MI:C:1/H:2)
H2O + O2 + Nitroalkane <=> H2O2 + Nitrite + Ketone
  nitroalkane:oxygen oxidoreductase, rxn40202; KEGG R10389; not balanced as written (MI:C:1/H:1/R:1)
(R)-(homo)2citrate <=> (-)threo-iso(homo)2citrate
  (R)-(homo)2-citrate hydro-lyase [(-)-threo-Iso(homo)2-citrate forming], rxn40204; dG'0 1.8 +/- 0.2 kcal/mol (eQuilibrator); KEGG R10391; MetaCyc RXN-22592
(R)-(homo)3citrate <=> (-)threo-iso(homo)3citrate
  (R)-(homo)3-citrate hydro-lyase [(-)-threo-Iso(homo)3-citrate forming], rxn40205; dG'0 1.8 +/- 0.2 kcal/mol (eQuilibrator); KEGG R10394; MetaCyc RXN-22593
7-mercaptoheptanoic acid => 7-oxoheptanoic acid
  unnamed reaction, rxn40206; KEGG R10397; not balanced as written (MI:H:2/O:-1/S:1)
NADP + Versiconol acetate <=> NADPH + Versiconal hemiacetal acetate
  versiconol-acetate:NADP+ oxidoreductase, rxn40208; KEGG R10399; Rhea 35695, 35696, 35697, 35698
NADP + Versiconol <=> NADPH + H+ + Versiconal
  versiconol:NADP+ oxidoreductase, rxn40209; KEGG R10400; Rhea 35699, 35700, 35701, 35702
H2O + Versiconal hemiacetal acetate => Acetate + H+ + Versiconal
  versiconal-hemiacetal-acetate O-acetylhydrolase, rxn40210; dG'0 -7.3 +/- 0.6 kcal/mol (eQuilibrator); KEGG R10401; Rhea 35715, 35716, 35717, 35718
Terpendole E => Terpendole G
  unnamed reaction, rxn40212; KEGG R10405; not balanced as written (MI:H:-2/O:1)
Terpendole B => Terpendole G
  unnamed reaction, rxn40213; KEGG R10406; not balanced as written (MI:C:-1/H:-2/O:-1)
Glucosaminate + Protein N-pros-phosphohistidine <=> Protein histidine + 6-Phospho-D-glucosaminate
  unnamed reaction, rxn40214; KEGG R10407
L-Selenocysteine + Glutaredoxin <=> Sulfite + L-Cysteine + Glutaredoxin disulfide
  unnamed reaction, rxn40216; KEGG R10409; not balanced as written (MI:C:10/H:16/N:3/O:6/S:1|CI:-1)
beta-Paxitriol <=> 2 H+ + Paxilline
  unnamed reaction, rxn40217; KEGG R10410; not balanced as written (CI:2)
NADP + 3alpha-Hydroxysteroid <=> NADPH + H+ + 3-Oxosteroid
  3alpha-hydroxysteroid:NADP+ 3-oxidoreductase, rxn40225; dG'0 2.2 +/- 0.4 kcal/mol (eQuilibrator); KEGG R10423
NAD + Aldopyranose <=> NADH + H+ + Aldono-1,5-lactone
  an aldopyranose:NAD+ 1-oxidoreductase, rxn40226; KEGG R10428; not balanced as written (CPDFORMERROR)
NADP + Aldopyranose <=> NADPH + H+ + Aldono-1,5-lactone
  an aldopyranose:NADP+ 1-oxidoreductase, rxn40227; KEGG R10429; not balanced as written (CPDFORMERROR)
NADP + H2S <=> NADPH + S
  hydrogen sulfide:NADP+ oxidoreductase (CoA-dependent), rxn40235; dG'0 2.5 +/- 0.8 kcal/mol (eQuilibrator); KEGG R10438; Rhea 36595, 36596, 36597, 36598, 38451, 38452
L-Serine + CDP-2,3-bis-(O-phytanyl)-sn-glycerol <=> CMP + H+ + 2,3-Bis-(O-phytanyl)-sn-glycero-1-phospho-L-serine
  CDP-2,3-bis-(O-phytanyl)-sn-glycerol:L-serine 2,3-bis-(O-phytanyl)-sn-glycerol phosphotransferase, rxn40238; KEGG R10441
H2O + NDP <=> Phosphate + 2 H+ + Nucleoside 5'-phosphate
  unnamed reaction, rxn40239; KEGG R10442
2 H2O + NTP <=> 2 Phosphate + 3 H+ + Nucleoside 5'-phosphate
  nucleoside triphosphate phosphohydrolase (nucleoside monophosphoate-forming), rxn40240; KEGG R10443
S-Adenosyl-L-methionine + dTDP-4-oxo-L-rhamnose <=> S-Adenosyl-homocysteine + H+ + dTDP-4-oxo-5-C-methyl-L-rhamnose
  unnamed reaction, rxn40252; KEGG R10458; MetaCyc RXN-14667
NADH + H+ + dTDP-4-oxo-5-C-methyl-L-rhamnose <=> NAD + dTDP-5-dimethyl-L-lyxose
  unnamed reaction, rxn40253; dG'0 -2.2 +/- 0.4 kcal/mol (eQuilibrator); KEGG R10459; MetaCyc RXN-14668
NH3 + Nitrite => 2 H2O + H+ + N2
  unnamed reaction, rxn40264; KEGG R10471
Acetyl-CoA + Styrylcarbinol <=> CoA + Cinnamyl acetate
  acetyl-CoA:cinnamyl alcohol O-acetyltransferase, rxn40266; dG'0 0.1 +/- 0.6 kcal/mol (eQuilibrator); KEGG R10474; MetaCyc RXN-14454; Rhea 36151, 36152, 36153, 36154
NADPH + O2 + H+ + (1'S,5'S)-averufin => H2O + NADP + 1'-Hydroxyversicolorone
  unnamed reaction, rxn40267; KEGG R10476; Rhea 26293, 26294, 26295, 26296
NADPH + O2 + H+ + 1'-Hydroxyversicolorone => H2O + NADP + Versiconal hemiacetal acetate
  unnamed reaction, rxn40268; KEGG R10477; Rhea 35703, 35704, 35705, 35706
NADPH + O2 + H+ + Versicolorone => H2O + NADP + Versiconol acetate
  unnamed reaction, rxn40269; KEGG R10478; Rhea 35707, 35708, 35709, 35710
NADPH + O2 + H+ + Versicolorin C => 2 H2O + NADP + anthra[2,3-b]furo[3,2-d]furan-5,10-dione, 3a,12a-dihydro-4,6,8-trihydroxy-, (3aS-cis)-
  unnamed reaction, rxn40270; KEGG R10479; Rhea 35743, 35744, 35745, 35746
Dihydromethylsterigmatocystin => Aflatoxin G2
  unnamed reaction, rxn40271; KEGG R10482; not balanced as written (MI:C:-2/H:-2/O:1)
S-Adenosyl-L-methionine + gamma-Tocotrienol <=> S-Adenosyl-homocysteine + H+ + alpha-Tocotrienol
  S-adenosyl-L-methionine:gamma-tocotrienol 5-O-methyltransferase, rxn40276; KEGG R10491; MetaCyc RXN-14918; Rhea 38095, 38096, 38097, 38098
L-Phenylalanine + 2-Oxo acid <=> Phenylpyruvate + L-Amino acid
  L-phenylalanine:2-oxo-acid aminotransferase, rxn40283; KEGG R10499
H2O + Acetyl-CoA + Phenylpyruvate => CoA + H+ + 2-Benzylmalic acid
  acetyl-CoA:phenylpyruvate C-acetyltransferase (thioester-hydrolysing, carboxymethyl-forming), rxn40284; KEGG R10500
2-Benzylmalic acid <=> 3-Benzylmalic acid
  2-benzylmalate hydro-lyase (3-benzylmalate-forming), rxn40285; dG'0 1.8 +/- 0.2 kcal/mol (eQuilibrator); KEGG R10501
NAD + 3-Benzylmalic acid <=> NADH + CO2 + 2-Oxo-4-phenylbutyric acid
  3-benzylmalate:NAD+ oxidoreductase (decarboxylating), rxn40286; KEGG R10502; MetaCyc RXN-14466; also called 2-benzyl-3-hydroxybutanedioate dehydrogenase
L-Amino acid + 2-Oxo-4-phenylbutyric acid <=> 2-Oxo acid + L-Homophenylalanine
  L-amino acid:2-oxo-4-phenylbutyric-acid aminotransferase, rxn40287; KEGG R10503
A + (S)-2-Acetolactate <=> CO2 + DTYL + AH2
  unnamed reaction, rxn40288; KEGG R10506; not balanced as written (MI:H:-1/N:-1/R:-1|CI:1)
Geranyldiphosphate => (-)-Bornyl diphosphate
  (-)-bornyl-diphosphate lyase (decyclizing), rxn40289; KEGG R10509
4 O2 + Heme + 4 AH2 <=> 4 H2O + CO + Fe+2 + 4 A + 15-Oxo-beta-bilirubin
  protoheme,hydrogen-donor:oxygen oxidoreductase (beta-methene-oxidizing, hydroxylating), rxn40290; KEGG R10510; not balanced as written (MI:H:11/N:4/R:4|CI:3)
3 O2 + Testosterone + 3 Reduced flavoprotein <=> 4 H2O + Formate + Estradiol + 3 Oxidized flavoprotein
  testosterone monooxygenase (17beta-estradiol-forming), rxn40291; KEGG R10511; not balanced as written (CPDFORMERROR)
3 O2 + Androstenedione + 3 Reduced flavoprotein <=> 4 H2O + Formate + Estrone + 3 Oxidized flavoprotein
  androst-4-ene-3,17-dione monooxygenase (estrone-forming), rxn40294; KEGG R10515; not balanced as written (CPDFORMERROR)
2 NADPH + O2 + 2 H+ => 2 H2O + 2 NADP
  NADPH:oxygen oxidoreductase (H2O-forming), rxn40296; KEGG R10518; Rhea 37795, 37796, 37797, 37798
S-Adenosyl-L-methionine + N-Methyl-L-histidine <=> S-Adenosyl-homocysteine + H+ + Nalpha,Nalpha-Dimethyl-L-histidine
  S-adenosyl-L-methionine:Nalpha-methyl-L-histidine Nalpha-methyltransferase, rxn40300; KEGG R10524; MetaCyc RXN-14437; Rhea 38479, 38480, 38481, 38482
D-Glucose + NDP-glucose <=> NDP + TRHL
  NDP-alpha-D-glucose:D-glucose 1-alpha-D-glucosyltransferase, rxn40301; KEGG R10525; Rhea 47416, 47417, 47418, 47419
NADP + (R)-2-Hydroxyacid <=> NADPH + 2 H+ + 2-Oxo acid
  (R)-2-hydroxycarboxylate:NADP+ oxidoreductase, rxn40304; KEGG R10528
O2 + 2-Oxoglutarate + (R)-(2,4-Dichlorophenoxy)propanoate => CO2 + Pyruvate + Succinate + 2,4-Dichlorophenol
  (R)-2-(4-chloro-2-dichlorophenoxy)propanoate,2-oxoglutarate:oxygen oxidoreductase (pyruvate-forming), rxn40313; KEGG R10542; MetaCyc RXN-14823; Rhea 37823, 37824, 37825, 37826
Tobramycin + O-Carbamoyladenylate => AMP + H+ + Nebramycin factor 5'
  tobramycin:carbamoyl phosphate ligase (AMP,phosphate-forming), rxn40314; KEGG R10543; MetaCyc RXN-13168; Rhea 36383, 36384, 36385, 36386
Kanamycin A + O-Carbamoyladenylate => AMP + H+ + 6''-O-Carbamoylkanamycin A
  kanamycin A:carbamoyl phosphate ligase (AMP,phosphate-forming), rxn40315; KEGG R10544; MetaCyc RXN-13167; Rhea 36387, 36388, 36389, 36390; also called kanamycin A carbamoyltransferase
H2O + 7-Methylguanosine 5'-phosphate => Phosphate + 7-methylguanosine
  N7-methyl-GMP phosphohydrolase, rxn40317; dG'0 -4.4 +/- 0.3 kcal/mol (eQuilibrator); KEGG R10546; Rhea 37107, 37108, 37109, 37110
NADP + Long-chain aldehyde + Protein L-cysteine <=> NADPH + H+ + Acyl-protein thioester
  unnamed reaction, rxn40319; KEGG R10549
O2 + FMNH2 + Long-chain aldehyde <=> H2O + FMN + Higher fatty acid + hn
  long-chain-aldehyde,FMNH2:oxygen oxidoreductase (1-hydroxylating, luminescing), rxn40320; KEGG R10551
Acetyl-CoA + (S)-5-Amino-3-oxohexanoate <=> Acetoacetate + L-3-Aminobutyryl-CoA
  unnamed reaction, rxn40325; dG'0 -0.9 +/- 0.6 kcal/mol (eQuilibrator); KEGG R10564; Rhea 31555, 31556, 31557, 31558
beta-Paxitriol <=> Penitrem D
  unnamed reaction, rxn40326; KEGG R10566; not balanced as written (MI:C:10/H:10)
Janthitrem C => beta-Paxitriol
  unnamed reaction, rxn40327; KEGG R10569; not balanced as written (MI:C:10/H:12)
12-Demethyl-11,12-dehydropaspaline <=> Terpendole B
  unnamed reaction, rxn40328; KEGG R10570; not balanced as written (MI:O:1)
Terpendole B => 13-Desoxyterpendole I
  unnamed reaction, rxn40329; KEGG R10571; not balanced as written (MI:O:1)
NADP + dTDP-6-deoxy-D-allose <=> NADPH + H+ + dTDP-4-oxo-6-deoxy-D-allose
  dTDP-6-deoxy-alpha-D-allose:NADP+ oxidoreductase, rxn40331; dG'0 2.2 +/- 0.4 kcal/mol (eQuilibrator); KEGG R10573; Rhea 39883, 39884, 39885, 39886
O2 + Linolenate => (8E,10S,12Z,15Z)-10-Hydroperoxyoctadeca-8,12,15-trienoate
  alpha-linolenate:oxygen (10S)-oxidoreductase, rxn40336; KEGG R10578; MetaCyc RXN-14926; Rhea 37923, 37924, 37925, 37926
Acetyl-CoA + Itaconate <=> Acetate + Itaconyl-CoA
  acetyl-CoA:itaconate CoA-transferase, rxn40352; dG'0 -1.3 +/- 0.4 kcal/mol (eQuilibrator); KEGG R10600
H2O + D-Galactono-1,5-lactone <=> H+ + D-Galactonate
  unnamed reaction, rxn40356; dG'0 -4.3 +/- 0.6 kcal/mol (eQuilibrator); KEGG R10604; Rhea 59308, 59309, 59310, 59311
2-Dehydro-3-deoxy-D-galactonate <=> Pyruvate + D-Glyceraldehyde
  2-dehydro-3-deoxy-D-galactonate D-glyceraldehyde-lyase (pyruvate-forming), rxn40366; dG'0 4.4 +/- 0.0 kcal/mol (openTECR); KEGG R10616; Rhea 46116, 46117, 46118, 46119
Galactose <=> alpha-D-Galactose
  D-galactose 1-epimerase, rxn40368; dG'0 -0.5 +/- 0.0 kcal/mol (openTECR); KEGG R10619
H2O + H+ + N-Acyl-aromatic-L-amino acid <=> Carboxylic acid + Aromatic amino acid
  N-acyl-aromatic-L-amino acid amidohydrolase (carboxylate-forming), rxn40370; KEGG R10621
6-Geranylgeranyl-2,3-dimethylbenzene-1,4-diol => gamma-Tocotrienol
  gamma-tocotrienol lyase (decyclizing), rxn40372; KEGG R10624; MetaCyc RXN-14922; Rhea 38023, 38024, 38025, 38026
NADPH + O2 + H+ + Narbomycin => H2O + NADP + Neopikromycin
  narbomycin,NADPH:oxygen oxidoreductase (pikromycin-forming), rxn40374; KEGG R10626
2 NADPH + 2 O2 + 2 H+ + Narbomycin => 2 H2O + 2 NADP + Novapikromyin
  narbomycin,NADPH:oxygen oxidoreductase (pikromycin-forming), rxn40375; KEGG R10627
2 NADPH + 2 O2 + 2 H+ + YC-17 => 2 H2O + 2 NADP + Novamethymycin
  10-deoxymethymycin,NADPH:oxygen oxidoreductase (pikromycin-forming), rxn40376; KEGG R10628
NAD <=> H+ + Nicotinamide + cADPR
  NAD+ nicotinamide-lyase (cyclic-ADP-ribose-forming), rxn40377; KEGG R10629; Rhea 38611, 38612, 38613, 38614
ADPribose => H2O + cADPR
  cyclic-ADP-ribose hydrolase, rxn40378; KEGG R10630; Rhea 38615, 38616, 38617, 38618
NADP <=> H+ + Nicotinamide + 2'-Phospho-cyclic ADP-ribose
  NADP+ nicotinamide-lyase (2'-phospho-cyclic-ADP-ribose-forming), rxn40379; KEGG R10631; Rhea 38603, 38604, 38605, 38606
NAADP => H+ + Niacin + 2'-Phospho-cyclic ADP-ribose
  NAADP nicotinate-lyase (2'-phospho-cyclic-ADP-ribose-forming), rxn40380; KEGG R10632; Rhea 38607, 38608, 38609, 38610
H2O + NAD + Acetylhistone <=> Nicotinamide + Histone-L-lysine + O-Acetyl-ADP-ribose
  unnamed reaction, rxn40381; KEGG R10633
H2O + NAD + Acetylhistone <=> Nicotinamide + Protein lysine + O-Acetyl-ADP-ribose
  unnamed reaction, rxn40382; KEGG R10634
O2 + H+ + alpha-NADPH => NADP + H2O2
  NADPH:oxygen oxidoreductase (H2O2-forming, epimerising), rxn40384; KEGG R10636
NADPH + O2 + H+ + (Z)-Phenylacetaldehyde oxime => 2 H2O + NADP + Mandelonitrile
  (Z)-phenylacetaldehyde-oxime,NADPH:oxygen oxidoreductase, rxn40385; KEGG R10637
UDP-glucose + (R)-Prunasin <=> UDP + H+ + (R)-Amygdalin
  unnamed reaction, rxn40387; dG'0 -3.0 +/- 0.6 kcal/mol (eQuilibrator); KEGG R10639; MetaCyc RXN-18094
Succinyl-CoA + D-Malate <=> Succinate + (R)-Malyl-CoA
  succinyl-CoA:(R)-malate CoA-transferase, rxn40389; KEGG R10641
S-Adenosyl-L-methionine + tRNA containing 6-isopentenyladenosine + S-donor <=> L-Methionine + 5'-Deoxyadenosine + 2-Thio-N6-dimethylallyladenine in tRNA
  unnamed reaction, rxn40392; KEGG R10646; not balanced as written (CPDFORMERROR)
S-Adenosyl-L-methionine + 2-Thio-N6-dimethylallyladenine in tRNA <=> S-Adenosyl-homocysteine + H+ + 2-Methylthio-N6-dimethylallyladenine in tRNA
  unnamed reaction, rxn40393; KEGG R10647